Reactions of EC class 1.8.4 outside named pathways (BKMS-react)

- protein-disulfide reductase (glutathione) (EC 1.8.4.2): CoA + glutathione + NADP+ = CoA-glutathione + NADPH + H+
   note: natural substrates
   ids: KEGG R05714; MetaCyc COA-GLUTATHIONE-REDUCTASE-NADPH-RXN; SABIO-RK 5308; BRENDA BR37037
- glutathione-cystine transhydrogenase (EC 1.8.4.4): D-cystine + 2 GSH = 2 D-cysteine + GSSG
   note: natural substrates
   ids: MetaCyc RXN-14497; BRENDA BS260606
- peptide-methionine (S)-S-oxide reductase (EC 1.8.4.11); peptide-methionine (R)-S-oxide reductase (EC 1.8.4.12); L-methionine (S)-S-oxide reductase (EC 1.8.4.13): L-methionine (S)-sulfoxide + thioredoxin = L-methionine + thioredoxin disulfide + H2O
   note: natural substrates, generic
   ids: KEGG R07606; MetaCyc 1.8.4.13-RXN; BRENDA BR48617
- peptide-methionine (S)-S-oxide reductase (EC 1.8.4.11); peptide-methionine (R)-S-oxide reductase (EC 1.8.4.12): peptide-L-methionine + thioredoxin disulfide + H2O = peptide-L-methionine (S)-S-oxide + thioredoxin
   note: natural substrates
   ids: KEGG R04120; BRENDA BR48820
- peptide-methionine (R)-S-oxide reductase (EC 1.8.4.12): peptide-L-methionine + thioredoxin disulfide + H2O = peptide-L-methionine (R)-S-oxide + thioredoxin
   note: natural substrates
   ids: KEGG R07607; BRENDA BR48821
- protein-disulfide reductase (glutathione) (EC 1.8.4.2): 2-hydroxyethyldisulfide + glutathione = 2-sulfanylethan-1-ol + glutathione disulfide
   note: natural substrates
   ids: MetaCyc RXN0-6256; SABIO-RK 10291
- peptide-methionine (R)-S-oxide reductase (EC 1.8.4.12): [protein]-L-methionine + oxidized thioredoxin + H2O = protein-L-methionine-(R)-S-oxide + reduced thioredoxin
   note: natural substrates, generic, protein
   ids: MetaCyc 1.8.4.12-RXN
- enzyme-thiol transhydrogenase (glutathione-disulfide) (EC 1.8.4.7): xanthine dehydrogenase + glutathione disulfide = xanthine oxidase + glutathione
   note: natural substrates, protein
   ids: MetaCyc 1.8.4.7-RXN
-  (EC 1.8.4): [disulfide-bond carrier protein] carrying a disulfide bond + protein with reduced L-cysteine residues = [disulfide-bond carrier protein] with reduced L-cysteine residues + protein with a disulfide bond
   note: natural substrates, generic, protein
   ids: MetaCyc DISULFOXRED-RXN
- thioredoxin:protein disulfide reductase (EC 1.8.4.16): [oxidized DsbG protein] + [reduced DsbD protein] = [reduced DsbG protein] + [oxidized DsbD protein]
   note: natural substrates, generic, protein
   ids: MetaCyc DSBD-RXN
- protein-disulfide reductase (glutathione) (EC 1.8.4.2): glutathione + protein with a disulfide bond = glutathione disulfide + protein with reduced L-cysteine residues
   note: natural substrates, generic, protein
   ids: MetaCyc PRODISULFREDUCT-RXN
- protein-disulfide reductase (glutathione) (EC 1.8.4.2): glutathione + S-sulfo-L-cysteine = glutathione disulfide + L-cysteine + sulfite + H+
   note: natural substrates
   ids: MetaCyc RXN-19629
- thioredoxin:protein disulfide reductase (EC 1.8.4.16): [protein disulfide isomerase] with reduced L-cysteine residues + [oxidized DsbD protein] = [protein disulfide isomerase] carrying a disulfide bond + [reduced DsbD protein]
   note: natural substrates, generic, protein
   ids: MetaCyc RXN-19949
- peptide-methionine (S)-S-oxide reductase (EC 1.8.4.11): [protein]-L-methionine + oxidized thioredoxin + H2O = protein-L-methionine-(S)-S-oxide + reduced thioredoxin
   note: natural substrates, generic, protein
   ids: MetaCyc RXN-8668
-  (EC 1.8.4): d-biotin d-sulfoxide + reduced thioredoxin = biotin + oxidized thioredoxin + H2O
   note: natural substrates, generic
   ids: MetaCyc RXN0-6277
- thioredoxin:protein disulfide reductase (EC 1.8.4.16): [reduced DsbD protein] + oxidized thioredoxin 1 = [oxidized DsbD protein] + reduced thioredoxin 1
   note: natural substrates, generic, protein
   ids: MetaCyc RXN0-7311
-  (EC 1.8.4): tetrahydrothiophene 1-oxide + reduced two electron carrier = tetrahydrothiophene + oxidized electron carrier + H2O
   note: natural substrates, generic
   ids: MetaCyc THTOREDUCT-RXN
- peptide-methionine (S)-S-oxide reductase (EC 1.8.4.11): calmodulin L-methionine-(S)-sulfoxide + thioredoxin = calmodulin L-methionine + thioredoxin disulfide
   note: natural substrates, generic
   ids: BRENDA BS375083
- peptide-methionine (R)-S-oxide reductase (EC 1.8.4.12): calmodulin-L-methionine (R)-sulfoxide + thioredoxin = calmodulin-L-methionine + thioredoxin disulfide + H2O
   note: natural substrates, generic
   ids: BRENDA BS375082
- peptide-methionine (S)-S-oxide reductase (EC 1.8.4.11): Tyr-Gly-Gly-Phe-L-methionine-(S)-S-oxide + thioredoxin = Tyr-Gly-Gly-Phe-L-methionine + thioredoxin disulfide + H2O
   note: natural substrates
   ids: BRENDA BS383397
- peptide-methionine (S)-S-oxide reductase (EC 1.8.4.11): dabsyl-L-methionine (S)-sulfoxide + thioredoxin = dabsyl-L-methionine + thioredoxin disulfide + H2O
   note: natural substrates
   ids: BRENDA BS376643
- peptide-methionine (S)-S-oxide reductase (EC 1.8.4.11); peptide-methionine (R)-S-oxide reductase (EC 1.8.4.12): sulindac + thioredoxin = sulindac sulfide + thioredoxin disulfide + H2O
   note: natural substrates
   ids: BRENDA BS375321
- peptide-methionine (S)-S-oxide reductase (EC 1.8.4.11): ribosomal protein L12-L-methionine (S)-sulfoxide + thioredoxin = ribosomal protein L12-L-methionine + thioredoxin disulfide + H2O
   note: natural substrates, protein
   ids: BRENDA BS375277
- peptide-methionine (S)-S-oxide reductase (EC 1.8.4.11): protein-L-methionine (S)-sulfoxide + thioredoxin = protein-L-methionine + thioredoxin disulfide + H2O
   note: natural substrates
   ids: BRENDA BS375260
- thioredoxin:protein disulfide reductase (EC 1.8.4.16): a [DsbD protein] with reduced L-cysteine residues + thioredoxin disulfide = a [DsbD protein] carrying a disulfide bond + thioredoxin
   note: natural substrates, generic
   ids: BRENDA BR52975
- thioredoxin:protein disulfide reductase (EC 1.8.4.16): a [protein] with reduced L-cysteine residues + thioredoxin disulfide = a [protein] carrying a disulfide bond + thioredoxin
   note: natural substrates, generic
   ids: BRENDA BR52974
- thioredoxin:protein disulfide reductase (EC 1.8.4.16): [CcmG protein] carrying a disulfide bond + thioredoxin = [CcmG protein] with reduced L-cysteine residues + thioredoxin disulfide
   note: natural substrates, generic
   ids: BRENDA BS454698
- thioredoxin:protein disulfide reductase (EC 1.8.4.16): [DsbC protein] carrying a disulfide bond + thioredoxin = [DsbC protein] with reduced L-cysteine residues + thioredoxin disulfide
   note: natural substrates, generic
   ids: BRENDA BS454709
- thioredoxin:protein disulfide reductase (EC 1.8.4.16): [DsbC protein] carrying a disulfide bond + thioredoxin = [DsbC] with reduced L-cysteine residues + thioredoxin disulfide
   note: natural substrates, generic
   ids: BRENDA BS454710
- thioredoxin:protein disulfide reductase (EC 1.8.4.16): [DsbE protein] carrying a disulfide bond + thioredoxin = [DsbE protein] with reduced L-cysteine residues + thioredoxin disulfide
   note: natural substrates, generic
   ids: BRENDA BS454712
- thioredoxin:protein disulfide reductase (EC 1.8.4.16): [DsbG protein] carrying a disulfide bond + thioredoxin = [DsbG protein] with reduced L-cysteine residues + thioredoxin disulfide
   note: natural substrates, generic
   ids: BRENDA BS454713
- thioredoxin:protein disulfide reductase (EC 1.8.4.16): [HelX protein] carrying a disulfide bond + thioredoxin = [HelX protein] with reduced L-cysteine residues + thioredoxin disulfide
   note: natural substrates, generic
   ids: BRENDA BS454717
- thioredoxin:protein disulfide reductase (EC 1.8.4.16): [protein DsbC] carrying a disulfide bond + thioredoxin = [protein DsbC] with reduced L-cysteine residues + thioredoxin disulfide
   note: natural substrates, generic
   ids: BRENDA BS454732
- thioredoxin:protein disulfide reductase (EC 1.8.4.16): [protein DsbE] carrying a disulfide bond + thioredoxin = [protein DsbE] with reduced L-cysteine residues + thioredoxin disulfide
   note: natural substrates, generic
   ids: BRENDA BS454733
- thioredoxin:protein disulfide reductase (EC 1.8.4.16): [protein DsbG] carrying a disulfide bond + thioredoxin = [protein DsbG] with reduced L-cysteine residues + thioredoxin disulfide
   note: natural substrates, generic
   ids: BRENDA BS454734
- protein-disulfide reductase (glutathione) (EC 1.8.4.2): 2 glutathione + COX2-disulfide = glutathione-disulfide + COX2-dithiol
   note: natural substrates
   ids: BRENDA BS461442
- protein-disulfide reductase (glutathione) (EC 1.8.4.2): 2 glutathione + pilin FimA-disulfide = glutathione-disulfide + pilin FimA-dithiol
   note: natural substrates
   ids: BRENDA BS461443
- protein-disulfide reductase (glutathione) (EC 1.8.4.2): 2 glutathione + protein AtlS-disulfide = glutathione-disulfide + protein AtlS-dithiol
   note: natural substrates
   ids: BRENDA BS461444
- protein-disulfide reductase (glutathione) (EC 1.8.4.2): 2 glutathione + SCO1-disulfide = glutathione-disulfide + SCO1-dithiol
   note: natural substrates
   ids: BRENDA BS461447
- protein-disulfide reductase (glutathione) (EC 1.8.4.2): 2 glutathione + SCO2-disulfide = glutathione-disulfide + SCO2-dithiol
   note: natural substrates
   ids: BRENDA BS461448
- peptide-methionine (R)-S-oxide reductase (EC 1.8.4.12): protein-L-methionine (R)-sulfoxide + dithiothreitol = protein-L-methionine + dithiothreitol disulfide + H2O
   note: natural substrates
   ids: BRENDA BS375258
- peptide-methionine (S)-S-oxide reductase (EC 1.8.4.11); peptide-methionine (R)-S-oxide reductase (EC 1.8.4.12): Hsp21 L-methionine S-oxide + dithiothreitol = Hsp21 L-methionine + dithiothreitol S-oxide
   note: natural substrates, generic
   ids: BRENDA BS375150
- thioredoxin:protein disulfide reductase (EC 1.8.4.16): a [protein] carrying a disulfide bond + thioredoxin-1 = a [protein] with reduced L-cysteine residues + thioredoxin-1 disulfide
   note: natural substrates, generic
   ids: BRENDA BS454235
- L-methionine (S)-S-oxide reductase (EC 1.8.4.13): sulindac + NADPH = sulindac sulfide + NADP+ + H2O
   note: natural substrates
   ids: BRENDA BS383375
- L-methionine (S)-S-oxide reductase (EC 1.8.4.13): L-methionine (S)-sulfoxide + NADPH + H+ = L-methionine + NADP+ + H2O
   note: natural substrates
   ids: BRENDA BS383223
- L-methionine (S)-S-oxide reductase (EC 1.8.4.13): L-(-)-methionine S-oxide + NADPH = L-methionine + NADP+ + H2O
   note: natural substrates
   ids: BRENDA BS383219
- phosphoadenylyl-sulfate reductase (thioredoxin) (EC 1.8.4.8): 3'-adenylyl-sulfate + thioredoxin = adenosine 3',5'-bisphosphate + thioredoxin disulfide + sulfite
   note: natural substrates
   ids: BRENDA BS374986
- thioredoxin-independent methionine sulfoxide reductases B (EC 1.8.4.B3): peptide-L-methionine-(R)-S-sulfoxide + thionein = peptide-L-methionine + thionein disulfide + H2O
   note: natural substrates, generic
   ids: BRENDA BR49006
- protein dithiol oxidoreductase (disulfide-forming) (EC 1.8.4.15): a [DsbA protein] carrying a disulfide bond + a [protein] with reduced L-cysteine residues = a [DsbA protein] with reduced L-cysteine residues + a [protein] carrying a disulfide bond
   note: natural substrates, generic
   ids: BRENDA BR52973
- thioredoxin:protein disulfide reductase (EC 1.8.4.16): a [DsbD protein] carrying a disulfide bond + a [protein] with reduced L-cysteine residues = a [DsbD protein] with reduced L-cysteine residues + a [protein] carrying a disulfide bond
   note: natural substrates, generic
   ids: BRENDA BR52976
- protein-disulfide reductase (glutathione) (EC 1.8.4.2): SdbA carrying a disulfide bond + superantigen SpeA with reduced L-cysteine residues = SdbA with reduced L-cysteine residues + superantigen SpeA carrying a disulfide bond
   note: natural substrates
   ids: BRENDA BS461690
- peptide-methionine (S)-S-oxide reductase (EC 1.8.4.11): L-methionine (S)-sulfoxide + 2 dithiothreitol = L-methionine + dithiothreitol disulfide + H2O
   note: natural substrates
   ids: BRENDA BS377058